Organism: Homo sapiens
Source: HPA subcellular, additional location

Members (2):
1. C2CD3, SSX2IP

Category: Acrosome;Equatorial segment;Principal piece